Organism: Homo sapiens
Assembly: Heterotrimer

Components:
1. FAD(3-) (CHEBI:57692), 1 copy
2. KDM1A (Lysine-specific histone demethylase 1A, UniProt O60341), 1 copy
3. HDAC1 (Histone deacetylase 1, UniProt Q13547), 1 copy
4. RCOR2 (REST corepressor 2, UniProt Q8IZ40), 1 copy

EC: 3.5.1.98, 1.14.99.66
Rhea reactions: RHEA:58196, RHEA:60244
Evidence: biological system reconstruction evidence based on paralogy evidence used in manual assertion (ECO:0005546)
References: PMID 32101746, PMID 16885027, PMID 16140033

Complex: CoREST transcriptional corepressor complex, RCOR2-HDAC1 variant
Complex Portal accession: CPX-9066
Also called: RCOR2-LST1-HDAC1 complex

Class I histone deacetylase complex unique in containing both histone demethylase and deacetylase enzymes, KDM1A and HDAC1/2 respectively. Acts as a transcriptional repressor, by acting as an epigenetic eraser removing methyl and acetyl groups from histone tails. This results in the loss of binding sites for regulatory reader proteins and causes chromatin compaction by restoring the positive charge on histone tails. Regulates neuronal differentiation gene expression and stem cell fate and development.

Properties: The RCOR protein serves as a scaffold for complex assembly. HDAC1/2 and KDM1A enzymes are sited at opposite ends of the RCOR molecule. However their enzymatic activities have been shown to be coupled and they mutually influence each other. The RCOR protein also acts to bind the complex to nucleosomal DNA.

Gene Ontology: FAD-dependent H3K4me/H3K4me3 demethylase activity (GO:0140682); transcription repressor complex (GO:0017053); histone H3K9 deacetylase activity (GO:0032129); negative regulation of DNA-templated transcription (GO:0045892)